ADH1C
Organism: Homo sapiens

Complexes listed under this subunit:
ADH1C x2 [PDB; PDB:1ht0, PDB:1u3w]